SLC25A1 negatively regulates ferroptosis (Human)
GO-CAM causal activity model. Organism: Homo sapiens.

Activities in causal order:
1. citrate secondary active transmembrane transporter activity, enabled by SLC25A1 [direct assay: PMID 29031613]
   citrate(3-) (located in mitochondrial matrix) => citrate(3-) (located in cytoplasm) [PMID 39881208]
   occurs in: mitochondrial membrane [PMID 39881208]
   part of: mitochondrial citrate transmembrane transport (part of negative regulation of ferroptosis) [GO_REF:0000033]
2. ATP citrate synthase activity, enabled by ACLY [direct assay: PMID 10653665]
   citrate(3-) (located in cytoplasm) => acetyl-CoA(4-) [PMID 10653665, PMID 39881208]
   occurs in: cytosol [PMID 9116495]
   part of: acetyl-CoA biosynthetic process (part of negative regulation of ferroptosis) [GO_REF:0000033, PMID 39881208]
3. protein-lysine-acetyltransferase activity, enabled by KAT2B [direct assay: PMID 23932781, PMID 26867678]
   input: AIFM2 [PMID 39881208]; acetyl-CoA(4-) [PMID 39881208]
   occurs in: cytoplasm [PMID 39881208]
   part of: negative regulation of ferroptosis [PMID 39881208]
   directly positively regulates (+) step 4 (AIFM2 oxidoreductase activity, acting on NAD(P)H, quinone or similar compound as acceptor) [mutant phenotype: PMID 39881208]
4. oxidoreductase activity, acting on NAD(P)H, quinone or similar compound as acceptor, enabled by AIFM2 [direct assay: PMID 31634899]
   occurs in: cytosol [PMID 11980907]
   part of: negative regulation of ferroptosis [PMID 31634899, PMID 35922516]

Gene products: ACLY, AIFM2, KAT2B, SLC25A1